Curated lipid reactions of one Mus musculus enzyme (SwissLipids):

1. H2O + Sphingomyelin (d18:1(4E)) => Ceramide (d18:1(4E)) + H+ + choline phosphate (RHEA:19254)

Together, these records describe Smpd4 (Sphingomyelin phosphodiesterase 4, Q6ZPR5, 1), Mus musculus.